Enzyme class EC 7.2.-.-: Translocases > Catalysing the translocation of inorganic cations

Members:

- EC 7.2.1.-: Linked to oxidoreductase reactions
- EC 7.2.2.-: Linked to the hydrolysis of a nucleoside triphosphate
- EC 7.2.3.-: Linked to the hydrolysis of diphosphate
- EC 7.2.4.-: Linked to decarboxylation
